Hemoglobin Portland-1 Variant 1 complex
Organism: Homo sapiens
Complex Portal accession: CPX-2930
Also called: Haemoglobin Portland-1 complex; embryonic hemoglobin Portland-1 complex; Hemoglobin zeta-gamma complex; HBZ-HBG1; HBZ-HBG1 heterotetramer; embryonic hemoglobin zeta-gamma complex; embryonic hemoglobin Portland-I complex; HBZ-HBG complex
Assembly: Heterotetramer.

Embryonic hemoglobin Portland-1 complex is found during early embryonic development, predominantly in the yolk sac. It is linked to severe alpha-thalassemia. Has reduced oxygen binding and transport capacity.

Properties: Two zeta chains and two gamma chains. Each chain has a heme b group attached to it containing either an Fe2+ or Fe3+ ion. Oxygen only binds to Fe2+ ions, not Fe3+ ions. CO2 binds directly to the protein chains and therefore does not compete with oxygen binding. MW = 64 kD

Gene Ontology: carbon dioxide binding (GO:1902670); oxygen binding (GO:0019825); oxygen transporter activity (GO:0005344); carbon dioxide transport (GO:0015670); oxygen transport (GO:0015671); hemoglobin complex (GO:0005833)

Components:
heme (CHEBI:30413), 4 copies
HBZ (Hemoglobin subunit zeta, UniProt P02008), 2 copies
HBG1 (Hemoglobin subunit gamma-1, UniProt P69891), 2 copies

Disease: Hereditary persistence of fetal hemoglobin - beta-thalassemia (HPFH) [Orphanet:46532]: Characterized by high hemoglobin (Hb) F levels and an increased number of fetal-Hb-containing-cells.
Evidence: physical interaction evidence used in manual assertion (ECO:0000353); intact:EBI-9208365
References: PMID 11159543, PMID 7543751, PMID 19740759, PMID 6683087